enterobactin synthase
EC 6.3.2.14
Class: Ligases > Forming carbon-nitrogen bonds > Acid-D-amino-acid ligases (peptide synthases)
Systematic name: 2,3-dihydroxybenzoate:L-serine ligase
Also called: N-(2,3-dihydroxybenzoyl)-serine synthetase; 2,3-dihydroxybenzoylserine synthetase; 2,3-dihydroxybenzoate---serine ligase

## Reaction
- 6 ATP + 3 2,3-dihydroxybenzoate + 3 L-serine = enterobactin + 6 AMP + 6 diphosphate

## Reactions in KEGG
- 6 ATP + 3 2,3-Dihydroxybenzoate + 3 L-Serine <=> Enterochelin + 6 AMP + 6 Diphosphate (R07644)

## Substrates
- ATP; 2,3-dihydroxybenzoate; L-serine

## Products
- enterobactin; AMP; diphosphate

## Pathways
- Biosynthesis of siderophore group nonribosomal peptides (map01053)
- Biosynthesis of secondary metabolites (map01110)

## Comment
- This enzyme complex catalyses the conversion of three molecules each of 2,3-dihydroxybenzoate and L-serine to form the siderophore enterobactin. In Escherichia coli the complex is formed by EntB (an aryl carrier protein that has to be activated by 4'-phosphopantetheine), EntD (a phosphopantetheinyl transferase that activates EntB), EntE (catalyses the ATP-dependent condensation of 2,3-dihydroxybenzoate and holo-EntB to form the covalently arylated form of EntB), and EntF (a four domain protein that catalyses the activation of L-serine by ATP, the condensation of the activated L-serine with the activated 2,3-dihydroxybenzoate, and the trimerization of three such moieties to a single enterobactin molecule).

## Orthologs
- L-serine---[L-seryl-carrier protein] ligase (entF, K02364): E. coli entF
- enterobactin synthetase component D / holo-[acyl-carrier protein] synthase (entD, pptT, K02362): E. coli entD
- bifunctional isochorismate lyase / aryl carrier protein (entB, dhbB, K01252): E. coli entB
- 2,3-dihydroxybenzoate---[aryl-carrier protein] ligase (entE, dhbE, K02363): E. coli entE

## History
- EC 6.3.2.14 created 1972, modified 2012

## References
- Brot N and Goodwin J. Regulation of 2,3-dihydroxybenzoylserine synthetase by iron. J Biol Chem 243:510-3 (1968) PMID:4966114
- Rusnak F et al. Subcloning, expression, and purification of the enterobactin biosynthetic enzyme 2,3-dihydroxybenzoate-AMP ligase: demonstration of enzyme-bound (2,3-dihydroxybenzoyl)adenylate product. Biochemistry 28:6827-35 (1989) PMID:2531000
- Rusnak F et al. Subcloning of the enterobactin biosynthetic gene entB: expression, purification,  characterization, and substrate specificity of isochorismatase. Biochemistry 29:1425-35 (1990) PMID:2139796
- Rusnak F et al. Biosynthesis of the Escherichia coli siderophore enterobactin: sequence of the entF gene, expression and purification of EntF, and analysis of covalent phosphopantetheine. Biochemistry 30:2916-27 (1991) PMID:1826089
- Gehring AM et al. Reconstitution and characterization of the Escherichia coli enterobactin synthetase from EntB, EntE, and EntF. Biochemistry 37:2648-59 (1998) PMID:9485415
- Shaw-Reid CA et al. Assembly line enzymology by multimodular nonribosomal peptide synthetases: the thioesterase domain of E. coli EntF catalyzes both elongation and cyclolactonization. Chem Biol 6:385-400 (1999) PMID:10375542
